rhto: Glycerophospholipid metabolism (part 1 of 4)
Organism: Rhodotorula toruloides
450 reactions and 32 genes.

1. choline kinase, EC 2.7.1.32
   ATP + choline => ADP + choline phosphate + H+  (cytoplasm)
   Genes: RHTO_05278
   Note: Included by getModelFromHomology

2. choline phosphate cytididyltransferase, EC 2.7.7.15
   choline phosphate + CTP + H+ => CDP-choline + diphosphate  (cytoplasm)
   Genes: RHTO_03360
   Note: Included by getModelFromHomology

3. ethanolamine kinase, EC 2.7.1.32, 2.7.1.82
   ATP + ethanolamine => ADP + H+ + O-phosphoethanolamine  (cytoplasm)
   Genes: RHTO_05278
   Note: Included by getModelFromHomology

4. glycerol-3-phosphate dehydrogenase (NAD), EC 1.1.1.8
   dihydroxyacetone phosphate + H+ + NADH => glycerol 3-phosphate + NAD  (cytoplasm)
   Genes: RHTO_02273 or RHTO_08013
   Note: Included by getModelFromHomology

5. glycerol-3-phosphate acyltransferase (16:0), ER membrane, EC 2.3.1.15, 2.3.1.42
   palmitoyl-CoA + glycerol 3-phosphate => CoA + 1-acyl-sn-glycerol 3-phosphate (16:0)  (endoplasmic reticulum membrane)
   Genes: RHTO_03058
   Note: Included by getModelFromHomology

6. 1-acyl-sn-glycerol-3-phosphate acyltransferase (1-16:0, 2-16:1), ER membrane, EC 2.3.1.23, 2.3.1.51
   palmitoleoyl-CoA(4-) + 1-acyl-sn-glycerol 3-phosphate (16:0) => CoA + phosphatidate (1-16:0, 2-16:1)  (endoplasmic reticulum membrane)
   Genes: RHTO_05332
   Note: Included by getModelFromHomology

7. PA phosphatase (1-16:0, 2-16:1), ER membrane, EC 3.1.3.4
   H2O + phosphatidate (1-16:0, 2-16:1) => phosphate + diglyceride (1-16:0, 2-16:1)  (endoplasmic reticulum membrane)
   Genes: RHTO_04894
   Note: Included by getModelFromHomology

8. DAG kinase (1-16:0, 2-16:1), ER membrane, EC 2.7.1.174
   diglyceride (1-16:0, 2-16:1) + CTP => H+ + phosphatidate (1-16:0, 2-16:1) + CDP  (endoplasmic reticulum membrane)
   Genes: RHTO_06970
   Note: Included by getModelFromHomology

9. CDP-diacylglycerol synthase (1-16:0, 2-16:1), ER membrane, EC 2.7.7.41
   H+ + phosphatidate (1-16:0, 2-16:1) + CTP <=> diphosphate + CDP-diacylglycerol (1-16:0, 2-16:1)  (endoplasmic reticulum membrane)
   Genes: RHTO_01718
   Note: Included by getModelFromHomology

10. PS synthase (1-16:0, 2-16:1), ER membrane, EC 2.7.8.8
   CDP-diacylglycerol (1-16:0, 2-16:1) + L-serine => H+ + CMP + phosphatidyl-L-serine (1-16:0, 2-16:1)  (endoplasmic reticulum membrane)
   Genes: RHTO_00574
   Note: Included by getModelFromHomology

11. PI synthase (1-16:0, 2-16:1), ER membrane, EC 2.7.8.11
   CDP-diacylglycerol (1-16:0, 2-16:1) + myo-inositol => H+ + CMP + 1-phosphatidyl-1D-myo-inositol (1-16:0, 2-16:1)  (endoplasmic reticulum membrane)
   Genes: RHTO_02741
   Note: Included by getModelFromHomology

12. ethanolaminephosphotransferase (1-16:0, 2-16:1), ER membrane, EC 2.7.8.1, 2.7.8.2
   diglyceride (1-16:0, 2-16:1) + CDP-ethanolamine => H+ + CMP + phosphatidylethanolamine (1-16:0, 2-16:1)  (endoplasmic reticulum membrane)
   Genes: RHTO_00276
   Note: Included by getModelFromHomology

13. PE methyltransferase (1-16:0, 2-16:1), ER membrane, EC 2.1.1.17, 2.1.1.71
   phosphatidylethanolamine (1-16:0, 2-16:1) + S-adenosyl-L-methionine => H+ + S-adenosyl-L-homocysteine + phosphatidyl-N-methylethanolamine (1-16:0, 2-16:1)  (endoplasmic reticulum membrane)
   Genes: RHTO_03719 or RHTO_03783
   Note: Included by getModelFromHomology

14. phosphatidyl-N-methylethanolamine methyltransferase (1-16:0, 2-16:1), ER membrane, EC 2.1.1.17, 2.1.1.71
   S-adenosyl-L-methionine + phosphatidyl-N-methylethanolamine (1-16:0, 2-16:1) => H+ + S-adenosyl-L-homocysteine + phosphatidyl-N,N-dimethylethanolamine (1-16:0, 2-16:1)  (endoplasmic reticulum membrane)
   Genes: RHTO_03783
   Note: Included by getModelFromHomology

15. phosphatidyl-N,N-dimethylethanolamine methyltransferase (1-16:0, 2-16:1), ER membrane, EC 2.1.1.17, 2.1.1.71
   S-adenosyl-L-methionine + phosphatidyl-N,N-dimethylethanolamine (1-16:0, 2-16:1) => H+ + S-adenosyl-L-homocysteine + phosphatidylcholine (1-16:0, 2-16:1)  (endoplasmic reticulum membrane)
   Genes: RHTO_03783
   Note: Included by getModelFromHomology

16. PC phospholipase B (1-16:0, 2-16:1), ER membrane, EC 3.1.1.5
   H2O + phosphatidylcholine (1-16:0, 2-16:1) => H+ + palmitoleate + 1-acylglycerophosphocholine (16:0)  (endoplasmic reticulum membrane)
   Genes: RHTO_01001
   Note: Included by getModelFromHomology

17. LPC phospholipase B (16:0), ER membrane, EC 3.1.1.5
   H2O + 1-acylglycerophosphocholine (16:0) => H+ + palmitate + sn-glycero-3-phosphocholine  (endoplasmic reticulum membrane)
   Genes: RHTO_01001
   Note: Included by getModelFromHomology

18. cholinephosphotransferase (1-16:0, 2-16:1), ER membrane, EC 2.7.8.1, 2.7.8.2
   diglyceride (1-16:0, 2-16:1) + CDP-choline => H+ + CMP + phosphatidylcholine (1-16:0, 2-16:1)  (endoplasmic reticulum membrane)
   Genes: RHTO_00276
   Note: Included by getModelFromHomology

19. 1-acyl-sn-glycerol-3-phosphate acyltransferase (1-16:0, 2-18:1), ER membrane, EC 2.3.1.23, 2.3.1.51
   oleoyl-CoA + 1-acyl-sn-glycerol 3-phosphate (16:0) => CoA + phosphatidate (1-16:0, 2-18:1)  (endoplasmic reticulum membrane)
   Genes: RHTO_05332 or RHTO_06718
   Note: Included by getModelFromHomology

20. PA phosphatase (1-16:0, 2-18:1), ER membrane, EC 3.1.3.4
   H2O + phosphatidate (1-16:0, 2-18:1) => phosphate + diglyceride (1-16:0, 2-18:1)  (endoplasmic reticulum membrane)
   Genes: RHTO_04894
   Note: Included by getModelFromHomology

21. DAG kinase (1-16:0, 2-18:1), ER membrane, EC 2.7.1.174
   diglyceride (1-16:0, 2-18:1) + CTP => H+ + phosphatidate (1-16:0, 2-18:1) + CDP  (endoplasmic reticulum membrane)
   Genes: RHTO_06970
   Note: Included by getModelFromHomology

22. CDP-diacylglycerol synthase (1-16:0, 2-18:1), ER membrane, EC 2.7.7.41
   H+ + phosphatidate (1-16:0, 2-18:1) + CTP <=> diphosphate + CDP-diacylglycerol (1-16:0, 2-18:1)  (endoplasmic reticulum membrane)
   Genes: RHTO_01718
   Note: Included by getModelFromHomology

23. PS synthase (1-16:0, 2-18:1), ER membrane, EC 2.7.8.8
   CDP-diacylglycerol (1-16:0, 2-18:1) + L-serine => H+ + CMP + phosphatidyl-L-serine (1-16:0, 2-18:1)  (endoplasmic reticulum membrane)
   Genes: RHTO_00574
   Note: Included by getModelFromHomology

24. PI synthase (1-16:0, 2-18:1), ER membrane, EC 2.7.8.11
   CDP-diacylglycerol (1-16:0, 2-18:1) + myo-inositol => H+ + CMP + 1-phosphatidyl-1D-myo-inositol (1-16:0, 2-18:1)  (endoplasmic reticulum membrane)
   Genes: RHTO_02741
   Note: Included by getModelFromHomology

25. ethanolaminephosphotransferase (1-16:0, 2-18:1), ER membrane, EC 2.7.8.1, 2.7.8.2
   diglyceride (1-16:0, 2-18:1) + CDP-ethanolamine => H+ + CMP + phosphatidylethanolamine (1-16:0, 2-18:1)  (endoplasmic reticulum membrane)
   Genes: RHTO_00276
   Note: Included by getModelFromHomology

26. PE methyltransferase (1-16:0, 2-18:1), ER membrane, EC 2.1.1.17, 2.1.1.71
   S-adenosyl-L-methionine + phosphatidylethanolamine (1-16:0, 2-18:1) => H+ + S-adenosyl-L-homocysteine + phosphatidyl-N-methylethanolamine (1-16:0, 2-18:1)  (endoplasmic reticulum membrane)
   Genes: RHTO_03719 or RHTO_03783
   Note: Included by getModelFromHomology

27. phosphatidyl-N-methylethanolamine methyltransferase (1-16:0, 2-18:1), ER membrane, EC 2.1.1.17, 2.1.1.71
   S-adenosyl-L-methionine + phosphatidyl-N-methylethanolamine (1-16:0, 2-18:1) => H+ + S-adenosyl-L-homocysteine + phosphatidyl-N,N-dimethylethanolamine (1-16:0, 2-18:1)  (endoplasmic reticulum membrane)
   Genes: RHTO_03783
   Note: Included by getModelFromHomology

28. phosphatidyl-N,N-dimethylethanolamine methyltransferase (1-16:0, 2-18:1), ER membrane, EC 2.1.1.17, 2.1.1.71
   S-adenosyl-L-methionine + phosphatidyl-N,N-dimethylethanolamine (1-16:0, 2-18:1) => H+ + S-adenosyl-L-homocysteine + phosphatidylcholine (1-16:0, 2-18:1)  (endoplasmic reticulum membrane)
   Genes: RHTO_03783
   Note: Included by getModelFromHomology

29. PC phospholipase B (1-16:0, 2-18:1), ER membrane, EC 3.1.1.5
   H2O + phosphatidylcholine (1-16:0, 2-18:1) => H+ + oleate + 1-acylglycerophosphocholine (16:0)  (endoplasmic reticulum membrane)
   Genes: RHTO_01001
   Note: Included by getModelFromHomology

30. cholinephosphotransferase (1-16:0, 2-18:1), ER membrane, EC 2.7.8.1, 2.7.8.2
   diglyceride (1-16:0, 2-18:1) + CDP-choline => H+ + CMP + phosphatidylcholine (1-16:0, 2-18:1)  (endoplasmic reticulum membrane)
   Genes: RHTO_00276
   Note: Included by getModelFromHomology

31. glycerol-3-phosphate acyltransferase (16:1), ER membrane, EC 2.3.1.15, 2.3.1.42
   palmitoleoyl-CoA(4-) + glycerol 3-phosphate => CoA + 1-acyl-sn-glycerol 3-phosphate (16:1)  (endoplasmic reticulum membrane)
   Genes: RHTO_03058
   Note: Included by getModelFromHomology

32. 1-acyl-sn-glycerol-3-phosphate acyltransferase (1-16:1, 2-16:1), ER membrane, EC 2.3.1.23, 2.3.1.51
   palmitoleoyl-CoA(4-) + 1-acyl-sn-glycerol 3-phosphate (16:1) => CoA + phosphatidate (1-16:1, 2-16:1)  (endoplasmic reticulum membrane)
   Genes: RHTO_05332
   Note: Included by getModelFromHomology

33. PA phosphatase (1-16:1, 2-16:1), ER membrane, EC 3.1.3.4
   H2O + phosphatidate (1-16:1, 2-16:1) => phosphate + diglyceride (1-16:1, 2-16:1)  (endoplasmic reticulum membrane)
   Genes: RHTO_04894
   Note: Included by getModelFromHomology

34. DAG kinase (1-16:1, 2-16:1), ER membrane, EC 2.7.1.174
   diglyceride (1-16:1, 2-16:1) + CTP => H+ + phosphatidate (1-16:1, 2-16:1) + CDP  (endoplasmic reticulum membrane)
   Genes: RHTO_06970
   Note: Included by getModelFromHomology

35. CDP-diacylglycerol synthase (1-16:1, 2-16:1), ER membrane, EC 2.7.7.41
   H+ + phosphatidate (1-16:1, 2-16:1) + CTP <=> diphosphate + CDP-diacylglycerol (1-16:1, 2-16:1)  (endoplasmic reticulum membrane)
   Genes: RHTO_01718
   Note: Included by getModelFromHomology

36. PS synthase (1-16:1, 2-16:1), ER membrane, EC 2.7.8.8
   CDP-diacylglycerol (1-16:1, 2-16:1) + L-serine => H+ + CMP + phosphatidyl-L-serine (1-16:1, 2-16:1)  (endoplasmic reticulum membrane)
   Genes: RHTO_00574
   Note: Included by getModelFromHomology

37. PI synthase (1-16:1, 2-16:1), ER membrane, EC 2.7.8.11
   CDP-diacylglycerol (1-16:1, 2-16:1) + myo-inositol => H+ + CMP + 1-phosphatidyl-1D-myo-inositol (1-16:1, 2-16:1)  (endoplasmic reticulum membrane)
   Genes: RHTO_02741
   Note: Included by getModelFromHomology

38. ethanolaminephosphotransferase (1-16:1, 2-16:1), ER membrane, EC 2.7.8.1, 2.7.8.2
   diglyceride (1-16:1, 2-16:1) + CDP-ethanolamine => H+ + CMP + phosphatidylethanolamine (1-16:1, 2-16:1)  (endoplasmic reticulum membrane)
   Genes: RHTO_00276
   Note: Included by getModelFromHomology

39. PE methyltransferase (1-16:1, 2-16:1), ER membrane, EC 2.1.1.17, 2.1.1.71
   S-adenosyl-L-methionine + phosphatidylethanolamine (1-16:1, 2-16:1) => H+ + S-adenosyl-L-homocysteine + phosphatidyl-N-methylethanolamine (1-16:1, 2-16:1)  (endoplasmic reticulum membrane)
   Genes: RHTO_03719 or RHTO_03783
   Note: Included by getModelFromHomology

40. phosphatidyl-N-methylethanolamine methyltransferase (1-16:1, 2-16:1), ER membrane, EC 2.1.1.17, 2.1.1.71
   S-adenosyl-L-methionine + phosphatidyl-N-methylethanolamine (1-16:1, 2-16:1) => H+ + S-adenosyl-L-homocysteine + phosphatidyl-N,N-dimethylethanolamine (1-16:1, 2-16:1)  (endoplasmic reticulum membrane)
   Genes: RHTO_03783
   Note: Included by getModelFromHomology

41. phosphatidyl-N,N-dimethylethanolamine methyltransferase (1-16:1, 2-16:1), ER membrane, EC 2.1.1.17, 2.1.1.71
   S-adenosyl-L-methionine + phosphatidyl-N,N-dimethylethanolamine (1-16:1, 2-16:1) => H+ + S-adenosyl-L-homocysteine + phosphatidylcholine (1-16:1, 2-16:1)  (endoplasmic reticulum membrane)
   Genes: RHTO_03783
   Note: Included by getModelFromHomology

42. PC phospholipase B (1-16:1, 2-16:1), ER membrane, EC 3.1.1.5
   H2O + phosphatidylcholine (1-16:1, 2-16:1) => H+ + palmitoleate + 1-acylglycerophosphocholine (16:1)  (endoplasmic reticulum membrane)
   Genes: RHTO_01001
   Note: Included by getModelFromHomology

43. LPC phospholipase B (16:1), ER membrane, EC 3.1.1.5
   H2O + 1-acylglycerophosphocholine (16:1) => H+ + palmitoleate + sn-glycero-3-phosphocholine  (endoplasmic reticulum membrane)
   Genes: RHTO_01001
   Note: Included by getModelFromHomology

44. cholinephosphotransferase (1-16:1, 2-16:1), ER membrane, EC 2.7.8.1, 2.7.8.2
   diglyceride (1-16:1, 2-16:1) + CDP-choline => H+ + CMP + phosphatidylcholine (1-16:1, 2-16:1)  (endoplasmic reticulum membrane)
   Genes: RHTO_00276
   Note: Included by getModelFromHomology

45. 1-acyl-sn-glycerol-3-phosphate acyltransferase (1-16:1, 2-18:1), ER membrane, EC 2.3.1.23, 2.3.1.51
   oleoyl-CoA + 1-acyl-sn-glycerol 3-phosphate (16:1) => CoA + phosphatidate (1-16:1, 2-18:1)  (endoplasmic reticulum membrane)
   Genes: RHTO_05332 or RHTO_06718
   Note: Included by getModelFromHomology

46. PA phosphatase (1-16:1, 2-18:1), ER membrane, EC 3.1.3.4
   H2O + phosphatidate (1-16:1, 2-18:1) => phosphate + diglyceride (1-16:1, 2-18:1)  (endoplasmic reticulum membrane)
   Genes: RHTO_04894
   Note: Included by getModelFromHomology

47. DAG kinase (1-16:1, 2-18:1), ER membrane, EC 2.7.1.174
   diglyceride (1-16:1, 2-18:1) + CTP => H+ + phosphatidate (1-16:1, 2-18:1) + CDP  (endoplasmic reticulum membrane)
   Genes: RHTO_06970
   Note: Included by getModelFromHomology

48. CDP-diacylglycerol synthase (1-16:1, 2-18:1), ER membrane, EC 2.7.7.41
   H+ + phosphatidate (1-16:1, 2-18:1) + CTP <=> diphosphate + CDP-diacylglycerol (1-16:1, 2-18:1)  (endoplasmic reticulum membrane)
   Genes: RHTO_01718
   Note: Included by getModelFromHomology

49. PS synthase (1-16:1, 2-18:1), ER membrane, EC 2.7.8.8
   CDP-diacylglycerol (1-16:1, 2-18:1) + L-serine => H+ + CMP + phosphatidyl-L-serine (1-16:1, 2-18:1)  (endoplasmic reticulum membrane)
   Genes: RHTO_00574
   Note: Included by getModelFromHomology

50. PI synthase (1-16:1, 2-18:1), ER membrane, EC 2.7.8.11
   CDP-diacylglycerol (1-16:1, 2-18:1) + myo-inositol => H+ + CMP + 1-phosphatidyl-1D-myo-inositol (1-16:1, 2-18:1)  (endoplasmic reticulum membrane)
   Genes: RHTO_02741
   Note: Included by getModelFromHomology

51. ethanolaminephosphotransferase (1-16:1, 2-18:1), ER membrane, EC 2.7.8.1, 2.7.8.2
   diglyceride (1-16:1, 2-18:1) + CDP-ethanolamine => H+ + CMP + phosphatidylethanolamine (1-16:1, 2-18:1)  (endoplasmic reticulum membrane)
   Genes: RHTO_00276
   Note: Included by getModelFromHomology

52. PE methyltransferase (1-16:1, 2-18:1), ER membrane, EC 2.1.1.17, 2.1.1.71
   S-adenosyl-L-methionine + phosphatidylethanolamine (1-16:1, 2-18:1) => H+ + S-adenosyl-L-homocysteine + phosphatidyl-N-methylethanolamine (1-16:1, 2-18:1)  (endoplasmic reticulum membrane)
   Genes: RHTO_03719 or RHTO_03783
   Note: Included by getModelFromHomology

53. phosphatidyl-N-methylethanolamine methyltransferase (1-16:1, 2-18:1), ER membrane, EC 2.1.1.17, 2.1.1.71
   S-adenosyl-L-methionine + phosphatidyl-N-methylethanolamine (1-16:1, 2-18:1) => H+ + S-adenosyl-L-homocysteine + phosphatidyl-N,N-dimethylethanolamine (1-16:1, 2-18:1)  (endoplasmic reticulum membrane)
   Genes: RHTO_03783
   Note: Included by getModelFromHomology

54. phosphatidyl-N,N-dimethylethanolamine methyltransferase (1-16:1, 2-18:1), ER membrane, EC 2.1.1.17, 2.1.1.71
   S-adenosyl-L-methionine + phosphatidyl-N,N-dimethylethanolamine (1-16:1, 2-18:1) => H+ + S-adenosyl-L-homocysteine + phosphatidylcholine (1-16:1, 2-18:1)  (endoplasmic reticulum membrane)
   Genes: RHTO_03783
   Note: Included by getModelFromHomology

55. PC phospholipase B (1-16:1, 2-18:1), ER membrane, EC 3.1.1.5
   H2O + phosphatidylcholine (1-16:1, 2-18:1) => H+ + oleate + 1-acylglycerophosphocholine (16:1)  (endoplasmic reticulum membrane)
   Genes: RHTO_01001
   Note: Included by getModelFromHomology

56. cholinephosphotransferase (1-16:1, 2-18:1), ER membrane, EC 2.7.8.1, 2.7.8.2
   diglyceride (1-16:1, 2-18:1) + CDP-choline => H+ + CMP + phosphatidylcholine (1-16:1, 2-18:1)  (endoplasmic reticulum membrane)
   Genes: RHTO_00276
   Note: Included by getModelFromHomology

57. glycerol-3-phosphate acyltransferase (18:0), ER membrane, EC 2.3.1.15, 2.3.1.42
   stearoyl-CoA + glycerol 3-phosphate => CoA + 1-acyl-sn-glycerol 3-phosphate (18:0)  (endoplasmic reticulum membrane)
   Genes: RHTO_03058
   Note: Included by getModelFromHomology

58. 1-acyl-sn-glycerol-3-phosphate acyltransferase (1-18:0, 2-16:1), ER membrane, EC 2.3.1.23, 2.3.1.51
   palmitoleoyl-CoA(4-) + 1-acyl-sn-glycerol 3-phosphate (18:0) => CoA + phosphatidate (1-18:0, 2-16:1)  (endoplasmic reticulum membrane)
   Genes: RHTO_05332
   Note: Included by getModelFromHomology

59. PA phosphatase (1-18:0, 2-16:1), ER membrane, EC 3.1.3.4
   H2O + phosphatidate (1-18:0, 2-16:1) => phosphate + diglyceride (1-18:0, 2-16:1)  (endoplasmic reticulum membrane)
   Genes: RHTO_04894
   Note: Included by getModelFromHomology

60. DAG kinase (1-18:0, 2-16:1), ER membrane, EC 2.7.1.174
   diglyceride (1-18:0, 2-16:1) + CTP => H+ + phosphatidate (1-18:0, 2-16:1) + CDP  (endoplasmic reticulum membrane)
   Genes: RHTO_06970
   Note: Included by getModelFromHomology

61. CDP-diacylglycerol synthase (1-18:0, 2-16:1), ER membrane, EC 2.7.7.41
   H+ + phosphatidate (1-18:0, 2-16:1) + CTP <=> diphosphate + CDP-diacylglycerol (1-18:0, 2-16:1)  (endoplasmic reticulum membrane)
   Genes: RHTO_01718
   Note: Included by getModelFromHomology

62. PS synthase (1-18:0, 2-16:1), ER membrane, EC 2.7.8.8
   CDP-diacylglycerol (1-18:0, 2-16:1) + L-serine => H+ + CMP + phosphatidyl-L-serine (1-18:0, 2-16:1)  (endoplasmic reticulum membrane)
   Genes: RHTO_00574
   Note: Included by getModelFromHomology

63. PI synthase (1-18:0, 2-16:1), ER membrane, EC 2.7.8.11
   CDP-diacylglycerol (1-18:0, 2-16:1) + myo-inositol => H+ + CMP + 1-phosphatidyl-1D-myo-inositol (1-18:0, 2-16:1)  (endoplasmic reticulum membrane)
   Genes: RHTO_02741
   Note: Included by getModelFromHomology

64. ethanolaminephosphotransferase (1-18:0, 2-16:1), ER membrane, EC 2.7.8.1, 2.7.8.2
   diglyceride (1-18:0, 2-16:1) + CDP-ethanolamine => H+ + CMP + phosphatidylethanolamine (1-18:0, 2-16:1)  (endoplasmic reticulum membrane)
   Genes: RHTO_00276
   Note: Included by getModelFromHomology

65. PE methyltransferase (1-18:0, 2-16:1), ER membrane, EC 2.1.1.17, 2.1.1.71
   S-adenosyl-L-methionine + phosphatidylethanolamine (1-18:0, 2-16:1) => H+ + S-adenosyl-L-homocysteine + phosphatidyl-N-methylethanolamine (1-18:0, 2-16:1)  (endoplasmic reticulum membrane)
   Genes: RHTO_03719 or RHTO_03783
   Note: Included by getModelFromHomology

66. phosphatidyl-N-methylethanolamine methyltransferase (1-18:0, 2-16:1), ER membrane, EC 2.1.1.17, 2.1.1.71
   S-adenosyl-L-methionine + phosphatidyl-N-methylethanolamine (1-18:0, 2-16:1) => H+ + S-adenosyl-L-homocysteine + phosphatidyl-N,N-dimethylethanolamine (1-18:0, 2-16:1)  (endoplasmic reticulum membrane)
   Genes: RHTO_03783
   Note: Included by getModelFromHomology

67. phosphatidyl-N,N-dimethylethanolamine methyltransferase (1-18:0, 2-16:1), ER membrane, EC 2.1.1.17, 2.1.1.71
   S-adenosyl-L-methionine + phosphatidyl-N,N-dimethylethanolamine (1-18:0, 2-16:1) => H+ + S-adenosyl-L-homocysteine + phosphatidylcholine (1-18:0, 2-16:1)  (endoplasmic reticulum membrane)
   Genes: RHTO_03783
   Note: Included by getModelFromHomology

68. PC phospholipase B (1-18:0, 2-16:1), ER membrane, EC 3.1.1.5
   H2O + phosphatidylcholine (1-18:0, 2-16:1) => H+ + palmitoleate + 1-acylglycerophosphocholine (18:0)  (endoplasmic reticulum membrane)
   Genes: RHTO_01001
   Note: Included by getModelFromHomology

69. LPC phospholipase B (18:0), ER membrane, EC 3.1.1.5
   H2O + 1-acylglycerophosphocholine (18:0) => H+ + stearate + sn-glycero-3-phosphocholine  (endoplasmic reticulum membrane)
   Genes: RHTO_01001
   Note: Included by getModelFromHomology

70. cholinephosphotransferase (1-18:0, 2-16:1), ER membrane, EC 2.7.8.1, 2.7.8.2
   diglyceride (1-18:0, 2-16:1) + CDP-choline => H+ + CMP + phosphatidylcholine (1-18:0, 2-16:1)  (endoplasmic reticulum membrane)
   Genes: RHTO_00276
   Note: Included by getModelFromHomology

71. 1-acyl-sn-glycerol-3-phosphate acyltransferase (1-18:0, 2-18:1), ER membrane, EC 2.3.1.23, 2.3.1.51
   oleoyl-CoA + 1-acyl-sn-glycerol 3-phosphate (18:0) => CoA + phosphatidate (1-18:0, 2-18:1)  (endoplasmic reticulum membrane)
   Genes: RHTO_05332 or RHTO_06718
   Note: Included by getModelFromHomology

72. PA phosphatase (1-18:0, 2-18:1), ER membrane, EC 3.1.3.4
   H2O + phosphatidate (1-18:0, 2-18:1) => phosphate + diglyceride (1-18:0, 2-18:1)  (endoplasmic reticulum membrane)
   Genes: RHTO_04894
   Note: Included by getModelFromHomology

73. DAG kinase (1-18:0, 2-18:1), ER membrane, EC 2.7.1.174
   diglyceride (1-18:0, 2-18:1) + CTP => H+ + phosphatidate (1-18:0, 2-18:1) + CDP  (endoplasmic reticulum membrane)
   Genes: RHTO_06970
   Note: Included by getModelFromHomology

74. CDP-diacylglycerol synthase (1-18:0, 2-18:1), ER membrane, EC 2.7.7.41
   H+ + phosphatidate (1-18:0, 2-18:1) + CTP <=> diphosphate + CDP-diacylglycerol (1-18:0, 2-18:1)  (endoplasmic reticulum membrane)
   Genes: RHTO_01718
   Note: Included by getModelFromHomology

75. PS synthase (1-18:0, 2-18:1), ER membrane, EC 2.7.8.8
   CDP-diacylglycerol (1-18:0, 2-18:1) + L-serine => H+ + CMP + phosphatidyl-L-serine (1-18:0, 2-18:1)  (endoplasmic reticulum membrane)
   Genes: RHTO_00574
   Note: Included by getModelFromHomology

76. PI synthase (1-18:0, 2-18:1), ER membrane, EC 2.7.8.11
   CDP-diacylglycerol (1-18:0, 2-18:1) + myo-inositol => H+ + CMP + 1-phosphatidyl-1D-myo-inositol (1-18:0, 2-18:1)  (endoplasmic reticulum membrane)
   Genes: RHTO_02741
   Note: Included by getModelFromHomology

77. ethanolaminephosphotransferase (1-18:0, 2-18:1), ER membrane, EC 2.7.8.1, 2.7.8.2
   diglyceride (1-18:0, 2-18:1) + CDP-ethanolamine => H+ + CMP + phosphatidylethanolamine (1-18:0, 2-18:1)  (endoplasmic reticulum membrane)
   Genes: RHTO_00276
   Note: Included by getModelFromHomology

78. PE methyltransferase (1-18:0, 2-18:1), ER membrane, EC 2.1.1.17, 2.1.1.71
   S-adenosyl-L-methionine + phosphatidylethanolamine (1-18:0, 2-18:1) => H+ + S-adenosyl-L-homocysteine + phosphatidyl-N-methylethanolamine (1-18:0, 2-18:1)  (endoplasmic reticulum membrane)
   Genes: RHTO_03719 or RHTO_03783
   Note: Included by getModelFromHomology

79. phosphatidyl-N-methylethanolamine methyltransferase (1-18:0, 2-18:1), ER membrane, EC 2.1.1.17, 2.1.1.71
   S-adenosyl-L-methionine + phosphatidyl-N-methylethanolamine (1-18:0, 2-18:1) => H+ + S-adenosyl-L-homocysteine + phosphatidyl-N,N-dimethylethanolamine (1-18:0, 2-18:1)  (endoplasmic reticulum membrane)
   Genes: RHTO_03783
   Note: Included by getModelFromHomology

80. phosphatidyl-N,N-dimethylethanolamine methyltransferase (1-18:0, 2-18:1), ER membrane, EC 2.1.1.17, 2.1.1.71
   S-adenosyl-L-methionine + phosphatidyl-N,N-dimethylethanolamine (1-18:0, 2-18:1) => H+ + S-adenosyl-L-homocysteine + phosphatidylcholine (1-18:0, 2-18:1)  (endoplasmic reticulum membrane)
   Genes: RHTO_03783
   Note: Included by getModelFromHomology

81. PC phospholipase B (1-18:0, 2-18:1), ER membrane, EC 3.1.1.5
   H2O + phosphatidylcholine (1-18:0, 2-18:1) => H+ + oleate + 1-acylglycerophosphocholine (18:0)  (endoplasmic reticulum membrane)
   Genes: RHTO_01001
   Note: Included by getModelFromHomology

82. cholinephosphotransferase (1-18:0, 2-18:1), ER membrane, EC 2.7.8.1, 2.7.8.2
   diglyceride (1-18:0, 2-18:1) + CDP-choline => H+ + CMP + phosphatidylcholine (1-18:0, 2-18:1)  (endoplasmic reticulum membrane)
   Genes: RHTO_00276
   Note: Included by getModelFromHomology

83. glycerol-3-phosphate acyltransferase (18:1), ER membrane, EC 2.3.1.15, 2.3.1.42
   oleoyl-CoA + glycerol 3-phosphate => CoA + 1-acyl-sn-glycerol 3-phosphate (18:1)  (endoplasmic reticulum membrane)
   Genes: RHTO_03058
   Note: Included by getModelFromHomology

84. 1-acyl-sn-glycerol-3-phosphate acyltransferase (1-18:1, 2-16:1), ER membrane, EC 2.3.1.23, 2.3.1.51
   palmitoleoyl-CoA(4-) + 1-acyl-sn-glycerol 3-phosphate (18:1) => CoA + phosphatidate (1-18:1, 2-16:1)  (endoplasmic reticulum membrane)
   Genes: RHTO_05332
   Note: Included by getModelFromHomology

85. PA phosphatase (1-18:1, 2-16:1), ER membrane, EC 3.1.3.4
   H2O + phosphatidate (1-18:1, 2-16:1) => phosphate + diglyceride (1-18:1, 2-16:1)  (endoplasmic reticulum membrane)
   Genes: RHTO_04894
   Note: Included by getModelFromHomology

86. DAG kinase (1-18:1, 2-16:1), ER membrane, EC 2.7.1.174
   diglyceride (1-18:1, 2-16:1) + CTP => H+ + phosphatidate (1-18:1, 2-16:1) + CDP  (endoplasmic reticulum membrane)
   Genes: RHTO_06970
   Note: Included by getModelFromHomology

87. CDP-diacylglycerol synthase (1-18:1, 2-16:1), ER membrane, EC 2.7.7.41
   H+ + phosphatidate (1-18:1, 2-16:1) + CTP <=> diphosphate + CDP-diacylglycerol (1-18:1, 2-16:1)  (endoplasmic reticulum membrane)
   Genes: RHTO_01718
   Note: Included by getModelFromHomology

88. PS synthase (1-18:1, 2-16:1), ER membrane, EC 2.7.8.8
   CDP-diacylglycerol (1-18:1, 2-16:1) + L-serine => H+ + CMP + phosphatidyl-L-serine (1-18:1, 2-16:1)  (endoplasmic reticulum membrane)
   Genes: RHTO_00574
   Note: Included by getModelFromHomology

89. PI synthase (1-18:1, 2-16:1), ER membrane, EC 2.7.8.11
   CDP-diacylglycerol (1-18:1, 2-16:1) + myo-inositol => H+ + CMP + 1-phosphatidyl-1D-myo-inositol (1-18:1, 2-16:1)  (endoplasmic reticulum membrane)
   Genes: RHTO_02741
   Note: Included by getModelFromHomology

90. ethanolaminephosphotransferase (1-18:1, 2-16:1), ER membrane, EC 2.7.8.1, 2.7.8.2
   diglyceride (1-18:1, 2-16:1) + CDP-ethanolamine => H+ + CMP + phosphatidylethanolamine (1-18:1, 2-16:1)  (endoplasmic reticulum membrane)
   Genes: RHTO_00276
   Note: Included by getModelFromHomology

91. PE methyltransferase (1-18:1, 2-16:1), ER membrane, EC 2.1.1.17, 2.1.1.71
   S-adenosyl-L-methionine + phosphatidylethanolamine (1-18:1, 2-16:1) => H+ + S-adenosyl-L-homocysteine + phosphatidyl-N-methylethanolamine (1-18:1, 2-16:1)  (endoplasmic reticulum membrane)
   Genes: RHTO_03719 or RHTO_03783
   Note: Included by getModelFromHomology

92. phosphatidyl-N-methylethanolamine methyltransferase (1-18:1, 2-16:1), ER membrane, EC 2.1.1.17, 2.1.1.71
   S-adenosyl-L-methionine + phosphatidyl-N-methylethanolamine (1-18:1, 2-16:1) => H+ + S-adenosyl-L-homocysteine + phosphatidyl-N,N-dimethylethanolamine (1-18:1, 2-16:1)  (endoplasmic reticulum membrane)
   Genes: RHTO_03783
   Note: Included by getModelFromHomology

93. phosphatidyl-N,N-dimethylethanolamine methyltransferase (1-18:1, 2-16:1), ER membrane, EC 2.1.1.17, 2.1.1.71
   S-adenosyl-L-methionine + phosphatidyl-N,N-dimethylethanolamine (1-18:1, 2-16:1) => H+ + S-adenosyl-L-homocysteine + phosphatidylcholine (1-18:1, 2-16:1)  (endoplasmic reticulum membrane)
   Genes: RHTO_03783
   Note: Included by getModelFromHomology

94. PC phospholipase B (1-18:1, 2-16:1), ER membrane, EC 3.1.1.5
   H2O + phosphatidylcholine (1-18:1, 2-16:1) => H+ + palmitoleate + 1-acylglycerophosphocholine (18:1)  (endoplasmic reticulum membrane)
   Genes: RHTO_01001
   Note: Included by getModelFromHomology

95. LPC phospholipase B (18:1), ER membrane, EC 3.1.1.5
   H2O + 1-acylglycerophosphocholine (18:1) => H+ + oleate + sn-glycero-3-phosphocholine  (endoplasmic reticulum membrane)
   Genes: RHTO_01001
   Note: Included by getModelFromHomology

96. cholinephosphotransferase (1-18:1, 2-16:1), ER membrane, EC 2.7.8.1, 2.7.8.2
   diglyceride (1-18:1, 2-16:1) + CDP-choline => H+ + CMP + phosphatidylcholine (1-18:1, 2-16:1)  (endoplasmic reticulum membrane)
   Genes: RHTO_00276
   Note: Included by getModelFromHomology

97. 1-acyl-sn-glycerol-3-phosphate acyltransferase (1-18:1, 2-18:1), ER membrane, EC 2.3.1.23, 2.3.1.51
   oleoyl-CoA + 1-acyl-sn-glycerol 3-phosphate (18:1) => CoA + phosphatidate (1-18:1, 2-18:1)  (endoplasmic reticulum membrane)
   Genes: RHTO_05332 or RHTO_06718
   Note: Included by getModelFromHomology

98. PA phosphatase (1-18:1, 2-18:1), ER membrane, EC 3.1.3.4
   H2O + phosphatidate (1-18:1, 2-18:1) => phosphate + diglyceride (1-18:1, 2-18:1)  (endoplasmic reticulum membrane)
   Genes: RHTO_04894
   Note: Included by getModelFromHomology

99. DAG kinase (1-18:1, 2-18:1), ER membrane, EC 2.7.1.174
   diglyceride (1-18:1, 2-18:1) + CTP => H+ + phosphatidate (1-18:1, 2-18:1) + CDP  (endoplasmic reticulum membrane)
   Genes: RHTO_06970
   Note: Included by getModelFromHomology

100. CDP-diacylglycerol synthase (1-18:1, 2-18:1), ER membrane, EC 2.7.7.41
   H+ + phosphatidate (1-18:1, 2-18:1) + CTP <=> diphosphate + CDP-diacylglycerol (1-18:1, 2-18:1)  (endoplasmic reticulum membrane)
   Genes: RHTO_01718
   Note: Included by getModelFromHomology

101. PS synthase (1-18:1, 2-18:1), ER membrane, EC 2.7.8.8
   CDP-diacylglycerol (1-18:1, 2-18:1) + L-serine => H+ + CMP + phosphatidyl-L-serine (1-18:1, 2-18:1)  (endoplasmic reticulum membrane)
   Genes: RHTO_00574
   Note: Included by getModelFromHomology

102. PI synthase (1-18:1, 2-18:1), ER membrane, EC 2.7.8.11
   CDP-diacylglycerol (1-18:1, 2-18:1) + myo-inositol => H+ + CMP + 1-phosphatidyl-1D-myo-inositol (1-18:1, 2-18:1)  (endoplasmic reticulum membrane)
   Genes: RHTO_02741
   Note: Included by getModelFromHomology

103. ethanolaminephosphotransferase (1-18:1, 2-18:1), ER membrane, EC 2.7.8.1, 2.7.8.2
   diglyceride (1-18:1, 2-18:1) + CDP-ethanolamine => H+ + CMP + phosphatidylethanolamine (1-18:1, 2-18:1)  (endoplasmic reticulum membrane)
   Genes: RHTO_00276
   Note: Included by getModelFromHomology

104. PE methyltransferase (1-18:1, 2-18:1), ER membrane, EC 2.1.1.17, 2.1.1.71
   S-adenosyl-L-methionine + phosphatidylethanolamine (1-18:1, 2-18:1) => H+ + S-adenosyl-L-homocysteine + phosphatidyl-N-methylethanolamine (1-18:1, 2-18:1)  (endoplasmic reticulum membrane)
   Genes: RHTO_03719 or RHTO_03783
   Note: Included by getModelFromHomology

105. phosphatidyl-N-methylethanolamine methyltransferase (1-18:1, 2-18:1), ER membrane, EC 2.1.1.17, 2.1.1.71
   S-adenosyl-L-methionine + phosphatidyl-N-methylethanolamine (1-18:1, 2-18:1) => H+ + S-adenosyl-L-homocysteine + phosphatidyl-N,N-dimethylethanolamine (1-18:1, 2-18:1)  (endoplasmic reticulum membrane)
   Genes: RHTO_03783
   Note: Included by getModelFromHomology

106. phosphatidyl-N,N-dimethylethanolamine methyltransferase (1-18:1, 2-18:1), ER membrane, EC 2.1.1.17, 2.1.1.71
   S-adenosyl-L-methionine + phosphatidyl-N,N-dimethylethanolamine (1-18:1, 2-18:1) => H+ + S-adenosyl-L-homocysteine + phosphatidylcholine (1-18:1, 2-18:1)  (endoplasmic reticulum membrane)
   Genes: RHTO_03783
   Note: Included by getModelFromHomology

107. PC phospholipase B (1-18:1, 2-18:1), ER membrane, EC 3.1.1.5
   H2O + phosphatidylcholine (1-18:1, 2-18:1) => H+ + oleate + 1-acylglycerophosphocholine (18:1)  (endoplasmic reticulum membrane)
   Genes: RHTO_01001
   Note: Included by getModelFromHomology

108. cholinephosphotransferase (1-18:1, 2-18:1), ER membrane, EC 2.7.8.1, 2.7.8.2
   diglyceride (1-18:1, 2-18:1) + CDP-choline => H+ + CMP + phosphatidylcholine (1-18:1, 2-18:1)  (endoplasmic reticulum membrane)
   Genes: RHTO_00276
   Note: Included by getModelFromHomology

109. dihydroxyacetone phosphate acyltransferase (16:0), ER membrane, EC 2.3.1.15, 2.3.1.42
   palmitoyl-CoA + dihydroxyacetone phosphate => CoA + acylglycerone phosphate (16:0)  (endoplasmic reticulum membrane)
   Genes: RHTO_03058
   Note: Included by getModelFromHomology

110. acyl dhap reductase (16:0), ER membrane, EC 1.1.1.101
   H+ + NADPH + acylglycerone phosphate (16:0) => NADP(+) + 1-acyl-sn-glycerol 3-phosphate (16:0)  (endoplasmic reticulum membrane)
   Genes: RHTO_03193
   Note: Included by getModelFromHomology

111. dihydroxyacetone phosphate acyltransferase (16:1), ER membrane, EC 2.3.1.15, 2.3.1.42
   palmitoleoyl-CoA(4-) + dihydroxyacetone phosphate => CoA + acylglycerone phosphate (16:1)  (endoplasmic reticulum membrane)
   Genes: RHTO_03058
   Note: Included by getModelFromHomology

112. acyl dhap reductase (16:1), ER membrane, EC 1.1.1.101
   H+ + NADPH + acylglycerone phosphate (16:1) => NADP(+) + 1-acyl-sn-glycerol 3-phosphate (16:1)  (endoplasmic reticulum membrane)
   Genes: RHTO_03193
   Note: Included by getModelFromHomology

113. dihydroxyacetone phosphate acyltransferase (18:0), ER membrane, EC 2.3.1.15, 2.3.1.42
   stearoyl-CoA + dihydroxyacetone phosphate => CoA + acylglycerone phosphate (18:0)  (endoplasmic reticulum membrane)
   Genes: RHTO_03058
   Note: Included by getModelFromHomology

114. acyl dhap reductase (18:0), ER membrane, EC 1.1.1.101
   H+ + NADPH + acylglycerone phosphate (18:0) => NADP(+) + 1-acyl-sn-glycerol 3-phosphate (18:0)  (endoplasmic reticulum membrane)
   Genes: RHTO_03193
   Note: Included by getModelFromHomology

115. dihydroxyacetone phosphate acyltransferase (18:1), ER membrane, EC 2.3.1.15, 2.3.1.42
   oleoyl-CoA + dihydroxyacetone phosphate => CoA + acylglycerone phosphate (18:1)  (endoplasmic reticulum membrane)
   Genes: RHTO_03058
   Note: Included by getModelFromHomology

116. acyl dhap reductase (18:1), ER membrane, EC 1.1.1.101
   H+ + NADPH + acylglycerone phosphate (18:1) => NADP(+) + 1-acyl-sn-glycerol 3-phosphate (18:1)  (endoplasmic reticulum membrane)
   Genes: RHTO_03193
   Note: Included by getModelFromHomology

117. glycerol-3-phosphate acyltransferase (16:0), lipid particle, EC 2.3.1.15, 2.3.1.42
   glycerol 3-phosphate + palmitoyl-CoA => CoA + 1-acyl-sn-glycerol 3-phosphate (16:0)  (lipid particle)
   Genes: RHTO_03058
   Note: Included by getModelFromHomology

118. 1-acyl-sn-glycerol-3-phosphate acyltransferase (1-16:0, 2-18:1), lipid particle, EC 2.3.1.51, 3.1.1.3
   oleoyl-CoA + 1-acyl-sn-glycerol 3-phosphate (16:0) => CoA + phosphatidate (1-16:0, 2-18:1)  (lipid particle)
   Genes: RHTO_06718
   Note: Included by getModelFromHomology

119. glycerol-3-phosphate acyltransferase (16:1), lipid particle, EC 2.3.1.15, 2.3.1.42
   glycerol 3-phosphate + palmitoleoyl-CoA(4-) => CoA + 1-acyl-sn-glycerol 3-phosphate (16:1)  (lipid particle)
   Genes: RHTO_03058
   Note: Included by getModelFromHomology

120. 1-acyl-sn-glycerol-3-phosphate acyltransferase (1-16:1, 2-18:1), lipid particle, EC 2.3.1.51, 3.1.1.3
   oleoyl-CoA + 1-acyl-sn-glycerol 3-phosphate (16:1) => CoA + phosphatidate (1-16:1, 2-18:1)  (lipid particle)
   Genes: RHTO_06718
   Note: Included by getModelFromHomology

121. glycerol-3-phosphate acyltransferase (18:0), lipid particle, EC 2.3.1.15, 2.3.1.42
   glycerol 3-phosphate + stearoyl-CoA => CoA + 1-acyl-sn-glycerol 3-phosphate (18:0)  (lipid particle)
   Genes: RHTO_03058
   Note: Included by getModelFromHomology

122. 1-acyl-sn-glycerol-3-phosphate acyltransferase (1-18:0, 2-18:1), lipid particle, EC 2.3.1.51, 3.1.1.3
   oleoyl-CoA + 1-acyl-sn-glycerol 3-phosphate (18:0) => CoA + phosphatidate (1-18:0, 2-18:1)  (lipid particle)
   Genes: RHTO_06718
   Note: Included by getModelFromHomology

123. glycerol-3-phosphate acyltransferase (18:1), lipid particle, EC 2.3.1.15, 2.3.1.42
   glycerol 3-phosphate + oleoyl-CoA => CoA + 1-acyl-sn-glycerol 3-phosphate (18:1)  (lipid particle)
   Genes: RHTO_03058
   Note: Included by getModelFromHomology

124. 1-acyl-sn-glycerol-3-phosphate acyltransferase (1-18:1, 2-18:1), lipid particle, EC 2.3.1.51, 3.1.1.3
   oleoyl-CoA + 1-acyl-sn-glycerol 3-phosphate (18:1) => CoA + phosphatidate (1-18:1, 2-18:1)  (lipid particle)
   Genes: RHTO_06718
   Note: Included by getModelFromHomology

125. dihydroxyacetone phosphate acyltransferase (16:0), lipid particle, EC 2.3.1.15, 2.3.1.42
   dihydroxyacetone phosphate + palmitoyl-CoA => CoA + acylglycerone phosphate (16:0)  (lipid particle)
   Genes: RHTO_03058
   Note: Included by getModelFromHomology